EC 3.1.3.46: fructose-2,6-bisphosphate 2-phosphatase (BRENDA) (part 2 of 4)
Reaction: beta-D-fructose 2,6-bisphosphate + H2O = D-fructose 6-phosphate + phosphate

Zhu, Z.; Ling, S.; Yang, Q.H.; Li, L. Involvement of the chicken liver 6-phosphofructo-2-kinase/fructose-2,6-bisphosphatase sequence His444-Arg-Glu-Arg in modulation of the bisphosphatase activity by its kinase domain (2001), Biochem. J., 357, 513-520.
Organisms: Gallus gallus
Protein: bifunctional 6-phosphofructo-2-kinase/fructose-2,6-bisphosphatase
Reaction and mechanism: beta-D-fructose 2,6-bisphosphate + H2O = D-fructose 6-phosphate + phosphate (mechanism, regulation)
Source tissue: liver
Post-translational modification: phosphoprotein (phosphorylation by proteinkinase A activates bisphosphatase activity or abolishes inhibitory effect of kinase domain)
Variants: H444A/R445A/R447A (enhances catalytic rate of bisphosphatase activity and abrogates inhibition by kinase domain); truncation of the C-terminus by 25, but not by 20 amino acids enhances catalytic rate of bisphosphatase activity and abrogates inhibition by kinase domain

Goldstein, B.N.; Maevsky, A.A. Critical switch of the metabolic fluxes by phosphofructo-2-kinase:fructose-2,6-bisphosphatase. A kinetic model (2002), FEBS Lett., 532, 295-299.
Organisms: Rattus norvegicus
Reaction and mechanism: beta-D-fructose 2,6-bisphosphate + H2O = D-fructose 6-phosphate + phosphate (mechanism, kinetic model)
Source tissue: liver

Markham, J.E.; Kruger, N.J. Kinetic properties of bifunctional 6-phosphofructo-2-kinase/fructose-2,6-bisphosphatase from spinach leaves (2002), Eur. J. Biochem., 269, 1267-1277.
Organisms: Spinacia oleracea
Protein: O64983 (bifunctional 6-phosphofructo-2-kinase/fructose-2,6-bisphosphatase, recombinant enzyme)
Substrates and products: D-fructose 2,6-bisphosphate + H2O -> D-fructose 6-phosphate + phosphate
Inhibitors (-): D-fructose 6-phosphate (mixed type); phosphate (uncompetitive)
Specific activity: 1650 µmol/min/mg (phosphatase activity)
Source tissue: leaf
Subunits: tetramer (4 * 90800, SDS-PAGE)
Molecular weight: 90800 Da (4 * 90800, SDS-PAGE); 320000 Da (gel filtration)

Perez, J.X.; Roig, T.; Manzano, A.; Dalmau, M.; Boada, J.; Ventura, F.; Rosa, J.L.; Bermudez, J.; Bartrons, R. Overexpression of fructose 2,6-bisphosphatase decreases glycolysis and delays cell cycle progression (2000), Am. J. Physiol., 279, C1359-1365.
Organisms: Rattus norvegicus
Protein: bifunctional 6-phosphofructo-2-kinase/fructose-2,6-bisphosphatase, recombinant enzyme expressed in Mv1Lu cells
Natural substrates and products: enzyme involved in regulation of glycolytic flux, role of glycolysis in cell cycle progression
Source tissue: liver
Variants: overexpression of intact enzyme results in small increase of kinase activity and levels of fructose-1,6-bisphosphate with little effects on cell metabolism, overexpression of bisphosphatase domain results in signifikant decrease in fructose-1,6-bisphosphatase concentration as well as decrease in lactate production and ATP concentration

Sakurai, M.; Cook, P.F.; Haseman, C.A.; Uyeda, K. Glutamate 325 is a general acid-base catalyst in the reaction catalyzed by fructose-2,6-bisphosphatase (2000), Biochemistry, 39, 16238-16243.
Organisms: Rattus norvegicus
Protein: bifunctional 6-phosphofructo-2-kinase/fructose-2,6-bisphosphatase
Reaction and mechanism: beta-D-fructose 2,6-bisphosphate + H2O = D-fructose 6-phosphate + phosphate (mechanism)
Source tissue: testis
Variants: E325A (role of E325 as acid-base during reaction)
pH optimum: pH-dependence of kinetic parameters

Okar, D.A.; Live, D.H.; Devany, M.H.; Lange, A.J. Mechanism of the bisphosphatase reaction of 6-phosphofructo-2-kinase/fructose-2,6-bisphosphatase probed by 1H-15N NMR spectroscopy (2000), Biochemistry, 39, 9754-9762.
Organisms: Rattus norvegicus
Protein: bifunctional 6-phosphofructo-2-kinase/fructose-2,6-bisphosphatase
Reaction and mechanism: beta-D-fructose 2,6-bisphosphate + H2O = D-fructose 6-phosphate + phosphate (mechanism)
Variants: E327A (catalytic site mutation, role in maintaining the structural integrity)

Zhu, Z.; Ling, S.; Yang, Q.H.; Li, L. The difference in the carboxy-terminal sequence is responsible for the difference in the activity of chicken and rat liver fructose-2,6-bisphosphatase (2000), Biol. Chem., 381, 1195-1202.
Organisms: Gallus gallus
Protein: bifunctional 6-phosphofructo-2-kinase/fructose-2,6-bisphosphatase, recombinant enzyme
Substrates and products: D-fructose 2,6-bisphosphate + H2O -> D-fructose 6-phosphate + phosphate
Inhibitors (-): D-fructose 6-phosphate
Ki: 9.7 mM for D-fructose 6-phosphate (pH 7.4)
KM: 0.00013 mM for D-fructose 2,6-bisphosphate (pH 7.4)
Variants: chimeric enzymes of chicken catalytic core or intact enzyme plus rat C-terminal 25 amino acids show kinetic properties of rat enzyme; P456E/P457A/A458E (change of chicken sequence to rat sequence, enzyme behaves like rat enzyme)

Kessler, R.; Eschrich, K. Splice isoforms of ubiquitous 6-phosphofructo-2-kinase/fructose-2,6-bisphosphatase in human brain (2001), Brain Res., 87, 190-195.
Organisms: Homo sapiens
Protein: PFKFB3 (Q9BQU3) (bifunctional 6-phosphofructo-2-kinase/fructose-2,6-bisphosphatase, six different isoforms)
Source tissue: brain (isoform pattern); liver (isoform pattern); skeletal muscle (isoform pattern)
Subunits: isoform pattern in brain, skeletal muscle and liver

El-Maghrabi, M.R.; Noto, F.; Wu, N.; Manes, N. 6-Phosphofructo-2-kinase/fructose-2,6-bisphosphatase: suiting structure to need, in a family of tissue-specific enzymes (2001), Curr. Opin. Clin. Nutr. Metab. Care, 4, 411-418.
Organisms: Mammalia
Protein: bifunctional 6-phosphofructo-2-kinase/fructose-2,6-bisphosphatase
Specific activity: comparison of kinetic properties of isoforms, enzyme regulation by hormones, overview
Source tissue: brain (tissue-specific isoform, overview); heart (tissue-specific isoform, overview); liver (tissue-specific isoform, amino-terminal phosphorylation site, overview); muscle (tissue-specific isoform, overview); testis (tissue-specific isoform, overview)
Post-translational modification: phosphoprotein (amino-terminal phosphorylation site of liver isoform, carboxy-terminal phosphorylation site of heart and brain isoform, regulation by phosphorylation, overview)
Subunits: homodimer (2 * 48000-58000, overview)
Application: medicine (enzyme regulation by hormones, overview)

Massa, L.; Baltrusch, S.; Okar, D.A.; Lange, A.J.; Lenzen, S.; Tiedge, M. Interaction of 6-phosphofructo-2-kinase/fructose-2,6-bisphosphatase (PFK-2/FBPase-2) with glucokinase activates glucose phosphorylation and glucose metabolism in insulin-producing cells (2004), Diabetes, 53, 1020-1029.
Organisms: Rattus norvegicus
Protein: bifunctional 6-phosphofructo-2-kinase/fructose-2,6-bisphosphatase, recombinant enzyme
Source tissue: liver; pancreas
Subunits: interaction of enzyme with glucokinase, mechanism of posttranslational glucokinase regulation
Application: medicine (overexpression of enzyme results in increase of glucokinase activity, interaction of enzyme with glucokinase at concentrations of glucose physiologically relevant for glucokinase activation, possible site for intervention in type 2 diabetes treatment)

Boada, J.; Roig, T.; Perez, X.; Gamez, A.; Bartrons, R.; Cascante, M.; Bermudez, J. Cells overexpressing fructose-2,6-bisphosphatase showed enhanced pentose phosphate pathway flux and resistance to oxidative stress (2000), FEBS Lett., 480, 261-264.
Organisms: Rattus norvegicus
Protein: bifunctional 6-phosphofructo-2-kinase/fructose-2,6-bisphosphatase, recombinant enzyme expressed in Mv1Lu cell line
Source tissue: liver
Variants: expression of bisphosphatase domain results in cells with low content of fructose-2,6-bisphosphate, having a lower energy content and being less sensitive to oxidative stress

Furumoto, T.; Teramoto, M.; Inada, N.; Ito, M.; Nishida, I.; Watanabe, A. Phosphorylation of a bifunctional enzyme, 6-phosphofructo-2-kinase/fructose-2,6-bisphosphate 2-phosphatase, is regulated physiologically and developmentally in rosette leaves of Arabidopsis thaliana (2001), Plant Cell Physiol., 42, 1044-1048.
Organisms: Arabidopsis thaliana
Protein: FKFBP (Q9MB58) (bifunctional 6-phosphofructo-2-kinase/fructose-2,6-bisphosphatase)
Source tissue: leaf (rosette leaf)
Post-translational modification: phosphoprotein (phosphorylatiopn of serine and threonine residues, phosphorylation status is regulated physiologically and developmentally)
Subunits: x * 96000, phosphorylated form, x * 92000, unphosphorylated form, SDS-PAGE
Molecular weight: 92000 Da (x * 96000, phosphorylated form, x * 92000, unphosphorylated form, SDS-PAGE); 96000 Da (x * 96000, phosphorylated form, x * 92000, unphosphorylated form, SDS-PAGE)

Chevalier, N.; Bertrand, L.; Rider, M.H.; Opperdoes, F.R.; Rigden, D.J.; Michels, P.A. 6-Phosphofructo-2-kinase and fructose-2,6-bisphosphatase in Trypanosomatidae. Molecular characterization, database searches, modelling studies and evolutionary analysis (2005), FEBS J., 272, 3542-3560.
Organisms: Leishmania major, Trypanosoma cruzi, Trypanosoma brucei
Protein: stock 427, isozymes 1-4 [Trypanosoma brucei]
Natural substrates and products: beta-D-fructose 2,6-bisphosphate + H2O -> D-fructose 6-phosphate + phosphate (beta-D-fructose 2,6-bisphosphate synthesis is catalyzed by the second enzyme activity 6-phosphofructo-2-kinase, EC 2.7.1.105) [Trypanosoma brucei, Trypanosoma cruzi, Leishmania major]
KM: kinetic analysis [Trypanosoma brucei, Trypanosoma cruzi, Leishmania major]
Source tissue: trypomastigote (bloodstream form, grown in rats) [Trypanosoma brucei]
Subunits: x * 57078, amino acid sequence calculation [Trypanosoma brucei]; evolution of the bifunctional enzyme structure and organization, conserved motifs in the N-terminal region, e.g. ankyrin motifs, overview [Trypanosoma brucei, Trypanosoma cruzi, Leishmania major]
Molecular weight: 57078 Da (x * 57078, amino acid sequence calculation) [Trypanosoma brucei]; 140000 Da (isozyme 2, gel filtration) [Trypanosoma brucei]; 600000 Da (about, isozyme 1, gel filtration) [Trypanosoma brucei]
pI: 9.29 (amino acid sequence calculation) [Trypanosoma brucei]
Cloning: bifunctional enzyme, isozymes 1-4, DNA and amino acid sequence determination and analysis, phylogenetic analysis, expression of His-tagged isozymes 1-4 in Escherichia coli [Trypanosoma brucei]; DNA and amino acid sequence determination and analysis, phylogenetic analysis [Trypanosoma cruzi, Leishmania major]
Purification: recombinant His-tagged isozymes 1-4 from purified trypomastigotes, by anion exchange and adsorption chromatography, ultrafiltration and dialysis [Trypanosoma brucei]
Names used: fructose-2,6-bisphosphatase [Trypanosoma brucei, Trypanosoma cruzi, Leishmania major]; bifunctional enzyme, cf. EC 2.7.1.105 [Trypanosoma brucei, Trypanosoma cruzi, Leishmania major]; PFK-2/FBPase-2 [Trypanosoma brucei]

Okar, D.A.; Wu, C.; Lange, A.J. Regulation of the regulatory enzyme, 6-phosphofructo-2-kinase/fructose-2 6-biphosphatase (2004), Adv. Enzyme Regul., 44, 123-154.
Organisms: Homo sapiens, Rattus norvegicus
Protein: bifunctional enzyme [Homo sapiens]
Reaction and mechanism: beta-D-fructose 2,6-bisphosphate + H2O = D-fructose 6-phosphate + phosphate (catalytic phosphorylation of His residues is essential, overview) [Homo sapiens]; beta-D-fructose 2,6-bisphosphate + H2O = D-fructose 6-phosphate + phosphate (catalytic site structure and interactions involving residues H258, E327, H392, R397, and H446, detailed molecular mechanism and regulation in wild-type and mutant enzymes, overview, catalytic phosphorylation of His residues is essential, overview) [Rattus norvegicus]
Natural substrates and products: beta-D-fructose 2,6-bisphosphate + H2O -> D-fructose 6-phosphate + phosphate (beta-D-fructose 2,6-bisphosphate synthesis is catalyzed by the second enzyme activity 6-phosphofructo-2-kinase, EC 2.7.1.105) [Homo sapiens, Rattus norvegicus]; the enzyme is important in degradation of the biolocical factor beta-D-fructose 2,6-bisphosphate, the bifunctional PFK-2/FDPase-2 shows a metabolic switch to change between the two separate activities, involved in glycolysis and gluconeogenesis, metabolic regulation overview [Rattus norvegicus]; the enzyme is important in degradation of the biological factor beta-D-fructose 2,6-bisphosphate, the bifunctional PFK-2/FDPase-2 shows a metabolic switch to change between the two separate activities, metabolic regulation overview [Homo sapiens]
Substrates and products: catalytic cycle of the catalytic domain of fructose-2 6-biphosphatase, overview [Rattus norvegicus]; catalytic cycle of the catalytic domain of fructose-2 6-biphosphatase, overview, the bifunctional PFK-2/FDPase-2 shows a metabolic switch to change between the two activities, involved in glycolysis and gluconeogenesis, regulation overview [Homo sapiens]
Activators (+): formate (activates, interacts with Glu327) [Rattus norvegicus]; the hepatic enzyme expression is stimulated at transcriptional level by both insulin and glucocorticoids [Homo sapiens]; the hepatic enzyme expression is stimulated at transcriptional level by both insulin and glucocorticoids, overview [Rattus norvegicus]
Inhibitors (-): citrate (inhibits the cardiac enzyme) [Homo sapiens]
Source tissue: brain [Homo sapiens]; heart [Homo sapiens]; liver (expression is regulated at transcriptional level by both insulin and glucocorticoids) [Homo sapiens, Rattus norvegicus]
Post-translational modification: phosphoprotein (catalytic phosphorylation of His residues is essential, overview) [Rattus norvegicus]; phosphoprotein (the enzyme contains a regulatory Ser32 phosphorylation site in each regulatory region, catalytic phosphorylation of His residues is essential, overview) [Homo sapiens]
Variants: E327A (site-directed mutagenesis, inactive mutant, can be rescued by formate at pH 7.0, overview) [Rattus norvegicus]; H258A (site-directed mutagenesis, mutation of the strong nucleophile His258 reduces activity compared to the wild-type enzyme) [Rattus norvegicus]; H446A (site-directed mutagenesis, the mutation perturbs significantly and specificially the resonances at the catalytic site assigned to His258 and His392 in His-specific multinuclear NMR study, interaction of residue 446 with R397 is disrupted, comparison to the wild-type enzyme, overview) [Rattus norvegicus]
Subunits: the bifunctional liver PFK-2/FDPase-2 has an N-terminal and a C-terminal regulatory region flanking the catalytic core domain harbouring both enzyme active sites, overview, the two activities are physically coupled via the tertiary and quarternary structure [Homo sapiens]; the regulatory region His446 is linked with the catalytic site His258 and His392 via Arg397, overview [Rattus norvegicus]
pH optimum: 8 (assay at) [Rattus norvegicus]
Crystal structure: crystal structure of the liver enzyme [Homo sapiens]
Names used: 6-phosphofructo-2-kinase/fructose-2 6-biphosphatase [Homo sapiens, Rattus norvegicus]; bifunctional enzyme, cf. EC 2.7.1.105 [Homo sapiens, Rattus norvegicus]; PFK-2/FDPase-2 [Homo sapiens, Rattus norvegicus]

Rider, M.H.; Bertrand, L.; Vertommen, D.; Michels, P.A.; Rousseau, G.G.; Hue, L. 6-phosphofructo-2-kinase/fructose-2,6-bisphosphatase: head-to-head with a bifunctional enzyme that controls glycolysis (2004), Biochem. J., 381, 561-579.
Organisms: Arabidopsis thaliana, Bos taurus, Desulfovibrio desulfuricans, Schizosaccharomyces pombe, Drosophila melanogaster, Homo sapiens, Leishmania major, Mus musculus, Rattus norvegicus
Protein: FKFBP (Q9MB58) [Arabidopsis thaliana]; PFKFB2 (P26285), PFKFB1 (P49872), PFKFB3 (Q28901) (PFKFB2 (P26285): heart isozyme PFKFB2; genes PFKFB1-4, four isozymes; PFKFB1 (P49872): liver isozyme PFKFB1; genes PFKFB1-4, four isozymes; PFKFB3 (Q28901): brain isozyme PFKFB3; genes PFKFB1-4, four isozymes) [Bos taurus]; Pfrx (Q9VWH7) (6-phosphofructo-2-kinase/fructose-2,6-bisphosphatase long form; gene Pfrx) [Drosophila melanogaster]; PFKFB2 (O60825), PFKFB1 (P16118), PFKFB3 (Q16875), PFKFB4 (Q16877) (PFKFB2 (O60825): heart isozyme PFKFB2; genes PFKFB1-4, four isozymes; PFKFB1 (P16118): liver isozyme PFKFB1; genes PFKFB1-4, four isozymes; PFKFB3 (Q16875): brain/placenta isozyme PFKFB3; genes PFKFB1-4, four isozymes; PFKFB4 (Q16877): testis isozyme PFKFB4; genes PFKFB1-4, four isozymes) [Homo sapiens]; This UniProt-ID has been deleted [Leishmania major]; Pfkfb2 (P70265), Pfkfb3 (Q9ESY2) (Pfkfb2 (P70265): heart isozyme PFKFB2; genes PFKFB1-4, four isozymes; Pfkfb3 (Q9ESY2): inducible isozyme PFKFB3; genes PFKFB1-4, four isozymes) [Mus musculus]; Pfkfb3 (O35552), Pfkfb1 (P07953), Pfkfb4 (P25114), Pfkfb2 (Q9JJH5) (Pfkfb3 (O35552): brain isozyme PFKFB2; genes PFKFB1-4, four isozymes; Pfkfb1 (P07953): liver isozyme PFKFB1; genes PFKFB1-4, four isozymes; Pfkfb4 (P25114): testis isozyme PFKFB4; genes PFKFB1-4, four isozymes; Pfkfb2 (Q9JJH5): heart isozyme PFKFB2; genes PFKFB1-4, four isozymes) [Rattus norvegicus]
Reaction and mechanism: beta-D-fructose 2,6-bisphosphate + H2O = D-fructose 6-phosphate + phosphate (FBPase performs a reaction following a classical ping pong mechanism with formation of a phosphoryl-enzyme intermediate on a histidine residue located in an Arg-His-Gly triad, catalytic site structure, overview) [Schizosaccharomyces pombe, Desulfovibrio desulfuricans, Leishmania major, Arabidopsis thaliana, Homo sapiens, Rattus norvegicus, Bos taurus, Mus musculus, Drosophila melanogaster]
Natural substrates and products: beta-D-fructose 2,6-bisphosphate + H2O -> D-fructose 6-phosphate + phosphate [Schizosaccharomyces pombe, Desulfovibrio desulfuricans, Leishmania major, Arabidopsis thaliana, Drosophila melanogaster]; beta-D-fructose 2,6-bisphosphate + H2O -> D-fructose 6-phosphate + phosphate (metabolic regulation of isozyme PFKFB1) [Homo sapiens, Bos taurus, Rattus norvegicus]; beta-D-fructose 2,6-bisphosphate + H2O -> D-fructose 6-phosphate + phosphate (metabolic regulation of isozyme PFKFB2) [Homo sapiens, Rattus norvegicus, Mus musculus, Bos taurus]; beta-D-fructose 2,6-bisphosphate + H2O -> D-fructose 6-phosphate + phosphate (metabolic regulation of isozyme PFKFB3) [Homo sapiens, Bos taurus, Mus musculus]; beta-D-fructose 2,6-bisphosphate + H2O -> D-fructose 6-phosphate + phosphate (metabolic regulation of isozyme PFKFB4) [Homo sapiens, Rattus norvegicus]; study of bifunctional enzyme evolution [Schizosaccharomyces pombe, Desulfovibrio desulfuricans, Leishmania major, Arabidopsis thaliana, Homo sapiens, Rattus norvegicus, Bos taurus, Mus musculus, Drosophila melanogaster]
Substrates and products: beta-D-fructose 2,6-bisphosphate + H2O -> D-fructose 6-phosphate + phosphate [Homo sapiens, Rattus norvegicus, Bos taurus, Mus musculus]
Source tissue: brain (isozyme PFKFB3) [Homo sapiens, Bos taurus]; brain (specific isozyme PFKFB2) [Rattus norvegicus]; heart (isozyme PFKFB2) [Homo sapiens, Mus musculus, Bos taurus]; heart (specific isozyme PFKFB2) [Rattus norvegicus]; liver (isozyme PFKFB1) [Homo sapiens, Bos taurus]; liver (specific isozyme PFKFB1) [Rattus norvegicus]; tissue-specific expression of the different isozymes, overview [Homo sapiens, Rattus norvegicus, Bos taurus, Mus musculus]; placenta (inducible isozyme PFKFB3) [Mus musculus]; placenta (isozyme PFKFB3) [Homo sapiens, Bos taurus]; placenta (specific isozyme PFKFB2) [Rattus norvegicus]; testis (specific isozyme PFKFB4) [Homo sapiens, Rattus norvegicus]
Subunits: dimer (homodimeric bifunctional enzyme) [Schizosaccharomyces pombe, Desulfovibrio desulfuricans, Leishmania major, Arabidopsis thaliana, Homo sapiens, Rattus norvegicus, Bos taurus, Mus musculus, Drosophila melanogaster]; domain organization of the bifunctional enzyme, head-to-head structure of the two subunits of the bifunctional enzyme, overview [Schizosaccharomyces pombe, Leishmania major, Arabidopsis thaliana, Homo sapiens, Rattus norvegicus, Bos taurus, Drosophila melanogaster]; head-to-head structure of the two subunits of the bifunctional enzyme, overview [Desulfovibrio desulfuricans, Mus musculus]
Cloning: genes PFKFB1-4, chromosomal localization of tissue-specific isozymes, phylogenetic analysis, overview, transcriptional control of isozymes, overview [Homo sapiens, Rattus norvegicus]; phylogenetic analysis [Schizosaccharomyces pombe, Leishmania major, Arabidopsis thaliana, Drosophila melanogaster]; phylogenetic analysis, transcriptional control of isozymes, overview [Bos taurus, Mus musculus]; possible evolution of the proteobacterial gene by horizontal gene transfer from an eukaryote, phylogenetic analysis [Desulfovibrio desulfuricans]
Names used: 6-phosphofructo-2-kinase/fructose-2,6-bisphosphatase [Schizosaccharomyces pombe, Desulfovibrio desulfuricans, Leishmania major, Arabidopsis thaliana, Homo sapiens, Rattus norvegicus, Bos taurus, Mus musculus, Drosophila melanogaster]; F2KP [Arabidopsis thaliana]; FBPase-2 [Schizosaccharomyces pombe, Desulfovibrio desulfuricans, Leishmania major, Arabidopsis thaliana, Homo sapiens, Rattus norvegicus, Bos taurus, Mus musculus, Drosophila melanogaster]; fructose-2,6-bisphosphatase [Schizosaccharomyces pombe, Desulfovibrio desulfuricans, Leishmania major, Arabidopsis thaliana, Homo sapiens, Rattus norvegicus, Bos taurus, Mus musculus, Drosophila melanogaster]; Lm1 [Leishmania major]; bifunctional enzyme, cf. EC 2.7.1.105 [Schizosaccharomyces pombe, Desulfovibrio desulfuricans, Leishmania major, Arabidopsis thaliana, Homo sapiens, Rattus norvegicus, Bos taurus, Mus musculus, Drosophila melanogaster]; PFK-2/FBPase-2 [Schizosaccharomyces pombe, Desulfovibrio desulfuricans, Leishmania major, Arabidopsis thaliana, Homo sapiens, Rattus norvegicus, Bos taurus, Mus musculus, Drosophila melanogaster]; Pfk26 [Schizosaccharomyces pombe]; Pfk27 [Schizosaccharomyces pombe]; RH2K [Rattus norvegicus]

Minchenko, O.H.; Ochiai, A.; Opentanova, I.L.; Ogura, T.; Minchenko, D.O.; Caro, J.; Komisarenko, S.V.; Esumi, H. Overexpression of 6-phosphofructo-2-kinase/fructose-2,6-bisphosphatase-4 in the human breast and colon malignant tumors (2005), Biochimie, 87, 1005-1010.
Organisms: Homo sapiens
Protein: isozymes PFKFB-4 and PFKFB-3
Natural substrates and products: beta-D-fructose 2,6-bisphosphate + H2O -> D-fructose 6-phosphate + phosphate (the bifunctional enzyme is responsible for regulation of intracellular beta-D-fructose 2,6-bisphosphate level)
Substrates and products: beta-D-fructose 2,6-bisphosphate + H2O -> D-fructose 6-phosphate + phosphate
Source tissue: breast; breast carcinoma cell (overexpression of isozyme PFKFB-4 in breast and colon malignant tumors compared to non-malignant tissue, overexpression of isozyme PFKFB-4 is correlated with enhanced expression of isozyme PFKFB-3, hypoxia-inducible factor 1alpha, dependent glucose transporter 1, and vascular endothelial growth factor VEGF, overview); colon; colonic cancer cell (overexpression of isozyme PFKFB-4 in breast and colon malignant tumors compared to non-malignant tissue, overexpression of isozyme PFKFB-4 is correlated with enhanced expression of isozyme PFKFB-3, hypoxia-inducible factor 1alpha, dependent glucose transporter 1, and vascular endothelial growth factor VEGF, overview)
Names used: 6-phosphofructo-2-kinase/fructose-2,6-bisphosphatase; 6-phosphofructo-2-kinase/fructose-2,6-bisphosphatase-4; bifunctional enzyme, cf. EC 2.7.1.105; PFKFB

Atsumi, T.; Nishio, T.; Niwa, H.; Takeuchi, J.; Bando, H.; Shimizu, C.; Yoshioka, N.; Bucala, R.; Koike, T. Expression of inducible 6-phosphofructo-2-kinase/fructose-2,6-bisphosphatase/PFKFB3 isoforms in adipocytes and their potential role in glycolytic regulation (2005), Diabetes, 54, 3349-3357.
Organisms: Homo sapiens, Mus musculus
Protein: isozymes PFKFB1-4 [Homo sapiens]; male C57BL7& mice, isozyme PFKFB3 [Mus musculus]
Natural substrates and products: beta-D-fructose 2,6-bisphosphate + H2O -> D-fructose 6-phosphate + phosphate (the bifunctional enzyme is responsible for regulation of intracellular beta-D-fructose 2,6-bisphosphate level, isozyme PFKFB3 mediates beta-D-fructose 2,6-bisphosphate production in proliferating cells, isozyme roles in glycolysis regulation in adipocytes, overview) [Mus musculus, Homo sapiens]; PFKFB3 overexpression increases the glycolysis level [Mus musculus]
Substrates and products: beta-D-fructose 2,6-bisphosphate + H2O -> D-fructose 6-phosphate + phosphate [Mus musculus, Homo sapiens]
Inhibitors (-): expression of isozyme PFKFB3 is reduced by treatment of 3T3-L1 cells with insulin [Homo sapiens]; expression of isozyme PFKFB3 is reduced by prolonged treatment of 3T3-L1 cells with insulin [Mus musculus]
Source tissue: 3T3-L1 cell (adipocyte cell line) [Mus musculus]; adipocyte (inducible expression of isozyme PFKFB3) [Mus musculus]; adipocyte (inducible expression of isozyme PFKFB3, visceral fat cell) [Homo sapiens]; epididymis [Mus musculus]; fat pad (epididymal, reduced expression of isozyme PFKFB3) [Mus musculus]
Variants: PFKFB3 overexpression increases the glycolysis level in recombinant COS-7 cells [Mus musculus]
Cloning: isozyme PFKFB3 from 3T3-L1 adipocytes, expression and splicing analysis, overview, expression as His-tagged enzyme in Escherichia coli, expression of His-tagged enzyme in COS-7 cells [Mus musculus]
Names used: 6-phosphofructo-2-kinase/fructose-2,6-bisphosphatase [Mus musculus, Homo sapiens]; bifunctional enzyme, cf. EC 2.7.1.105 [Mus musculus]; PFKFB [Mus musculus, Homo sapiens]

Wu, C.; Okar, D.A.; Stoeckman, A.K.; Peng, L.J.; Herrera, A.H.; Herrera, J.E.; Towle, H.C.; Lange, A.J. A potential role for fructose-2,6-bisphosphate in the stimulation of hepatic glucokinase gene expression (2004), Endocrinology, 145, 650-658.
Organisms: Mus musculus
Protein: male 129J mice
Natural substrates and products: enzyme expression is highly reduced in diabetic mice, insulin is required for enzyme induction/regulation, a high enzyme expression level reduces blood glucose level and increases the expression of glucokinase, metabolic regulation overview
Activators (+): insulin highly induces the enzyme expression
Inhibitors (-): streptozotocin highly reduces enzyme expression, treated mice show undetecable low levels of insulin, the effect is reversible by application of insulin
Source tissue: liver (enzyme expression level determination)
Cloning: overexpression of hepatic 6-phosphofructo-2-kinase/fructose-2,6-bisphosphate using an adenoviral vector
Purification: partially from liver
Names used: 6-phosphofructo-2-kinase/fructose-2,6-bisphosphate; F-2,6-P2; cf. EC 2.7.1.105

Donthi, R.V.; Ye, G.; Wu, C.; McClain, D.A.; Lange, A.J.; Epstein, P.N. Cardiac expression of kinase-deficient 6-phosphofructo-2-kinase/fructose-2,6-bisphosphatase inhibits glycolysis, promotes hypertrophy, impairs myocyte function, and reduces insulin sensitivity (2004), J. Biol. Chem., 279, 48085-48090.
Organisms: Mus musculus
Protein: male and female mice
Natural substrates and products: metabolic regulation, overview
Activators (+): the hepatic enzyme expression is stimulated at transcriptional level by both insulin and glucocorticoids
Source tissue: heart; myocyte
Variants: cardiac expression of kinase-deficient enzyme in amyocyte cell line inhibits glycolysis, promotes hypertrophy, impairs myocyte function, and reduces insulin sensitivity
Cloning: expression of wild-type and mutant PFK-2 in 6-phosphofructo-2-kinase-deficient myocytes
Names used: 6-phosphofructo-2-kinase/fructose-2,6-bisphosphatase; Pfk-2; PFK-2/Fru-2,6-P2

Kim, S.G.; Manes, N.P.; El-Maghrabi, M.R.; Lee, Y.H. Crystal structure of the hypoxia-inducible form of 6-phosphofructo-2-kinase/fructose-2,6-bisphosphatase (PFKFB3): a possible new target for cancer therapy (2006), J. Biol. Chem., 281, 2939-2944.
Organisms: Homo sapiens
Protein: PFKFB1 (P16118) (PFKFB1 (P16118): recombinant; PFKFB1 (P16118): isozymes PFKFB1-4)
Reaction and mechanism: beta-D-fructose 2,6-bisphosphate + H2O = D-fructose 6-phosphate + phosphate (substrate binding loop structure and regulation mechanism, interactions of enzyme and substrate involve residues K47, R74, R75, R98, and T126, overview)
Natural substrates and products: beta-D-fructose 2,6-bisphosphate + H2O -> D-fructose 6-phosphate + phosphate (regulation mechanism, overview); inducible isozyme PFKFB3 plays a crucial role in the progression of cancerous cells by enabling their glycolytic pathways, overview
Substrates and products: beta-D-fructose 2,6-bisphosphate + H2O -> D-fructose 6-phosphate + phosphate (substrate binding loop structure, overview)
Source tissue: liver (isozyme PFKFB1); testis (isozyme PFKFB4)
Crystal structure: purified recombinant inducible isozyme PFKFB3, 8 mg/ml protein in 20 mM Tris-HCl, pH 8.0, 10 mM sodium phosphate, 0.05 mM EDTA, 5 mM 2-mercaptoethanol, 0.2 mM ADP, 5% glycerol, and 0.2 mM fructose-6-phosphate, sitting drop vapour diffusion method in presence or absence of fructose-2,6-bisphosphate, the protein sample is mixed with an equal volume of mother liquor containing 50 mM Tris-HCl, pH 7.5, 20-25% ethylene glycol, 12% dioxane, 5% glycerol, and 12% PEG 4000, 2-3 weeks, removal of free phosphate from crystals prior to X-ray diffraction structure determination and analysis at 2.1 A resolution; sitting-drop vapor diffusion of the 1:1 mixture of the protein sample with mother liquor of 50 mM Tris-HCl, pH 7.5, 20.35% ethylene glycol, 12% dioxane, 5% glycerol, and 12% polyethylene glycol 4000. Crystals in a size of 0.2 * 0.2 * 0.05 mm grow in 2-3 weeks. Determination of structure at 2.1 A resolution
Cloning: expression of His-tagged inducible isozyme PFKFB3 in Escherichia coli strain BL21(DE3)
Purification: recombinant His-tagged inducible isozyme PFKFB3 from Escherichia coli strain BL21(DE3) by nickel affinity chromatography, after which the tag is cleaved off by thrombin, followed by anion exchange chromatography, to homogeneity
Names used: 6-phosphofructo-2-kinase/fructose-2,6-bisphosphase; 6-phosphofructo-2-kinase/fructose-2,6-bisphosphatase; bifunctional enzyme, cf. EC 2.7.1.105; PFKFB; PFKFB3

You, E.J.; Khil, L.Y.; Kwak, W.J.; Won, H.S.; Chae, S.H.; Lee, B.H.; Moon, C.K. Effects of brazilin on the production of fructose-2,6-bisphosphate in rat hepatocytes (2005), J. Ethnopharmacol., 102, 53-57.
Organisms: Rattus norvegicus
Natural substrates and products: beta-D-fructose 2,6-bisphosphate + H2O -> D-fructose 6-phosphate + phosphate
Activators (+): brazilin (a component isolated from Caesalpinia sappan wood, increases enzyme activity by increasing the cellular content of fructose-2,6-bishosphate via increased levels of fructose 6-phosphate and hexose 6-phosphate produced by activates 6-phosphofructo-2-kinase and pyruvate kinase, overview)
Specific activity: 0.000011 µmol/min/mg (hepatocyte); 0.000014 µmol/min/mg (hepatocyte treated with brazilin)
Source tissue: hepatocyte (primary); liver
Names used: cf. EC 2.7.1.105; Pfk-2

Minchenko, O.H.; Ogura, T.; Opentanova, I.L.; Minchenko, D.O.; Esumi, H. Splice isoform of 6-phosphofructo-2-kinase/fructose-2,6-bisphosphatase-4: expression and hypoxic regulation (2005), Mol. Cell. Biochem., 280, 227-234.
Organisms: Homo sapiens
Protein: PFKFB4 (Q16877) (PFKFB4 gene, promoter region, and 5' untranslated region, partial sequence; minor splice isozyme PFKFB-4, major isozyme PFKFB-3)
Natural substrates and products: beta-D-fructose 2,6-bisphosphate + H2O -> D-fructose 6-phosphate + phosphate (the enzyme is responsible for regulation of intracellular beta-D-fructose 2,6-bisphosphate level, which is a major allosteric activator of 6-phosphofructo 1-kinase, a key regulatory enzyme in glycolysis, the minor splice isozyme PFKFB-4 is responsible for hypoxia and dimethyloxalylglycine inhibition)
Inhibitors (-): dimethyloxalylglycine (inhibits the splice isozyme PFKFB-4)
Source tissue: DB-1 cell (melanoma cell line, minor splice isozyme PFKFB-4, major isozyme is PFKFB-3, isozyme PFKFB-4 is overexpressed in hypoxic conditions); melanoma cell (minor splice isozyme PFKFB-4, major isozyme is PFKFB-3)
Cloning: gene PFKFB4, DNA and amino acid sequence determination, expression analysis in DB-1 melanoma cells
Names used: 6-phosphofructo-2-kinase/fructose-2,6-bisphosphatase; 6-phosphofructo-2-kinase/fructose-2,6-bisphosphatase-4; bifunctional enzyme, cf. EC 2.7.1.105; PFKFB